Relations of Homo sapiens ULK1 in HumanCyc, through Pathway Commons
The pairs below are inferred automatically from reactions and complexes. Any citations are for those, not for the pair itself.

ULK1 catalyses a step that follows the step catalysed by OGA [PMID 11788610].